Caption: Proposed Reaction Pathway
Paper: Palladium-Catalyzed Regio- and Stereoselective C–H
Alkynylation of Conjugated Dienols. Meng-Wei Yang, et al. JACS Au. 2025 Nov 24;5(12). PMC12728612, F6
Pathway figure: Proposed Reaction Pathway
